Reaction: (9S)-hydroperoxy-(10E,12Z)-octadecadienoate (MNXM1105885) = (3Z)-nonenal (MNXM114575) + 9-oxononanoate (MNXM6989)
Mass and charge balanced.
Compounds:
- (9S)-hydroperoxy-(10E,12Z)-octadecadienoate (MNXM1105885; chebi:60955), C18H31O4, charge -1, SMILES CCCCC/C=C\C=C\[C@H](CCCCCCCC(=O)[O-])OO
- (3Z)-nonenal (MNXM114575; chebi:191226), C9H16O, charge 0, SMILES CCCCC/C=C\CC=O
- 9-oxononanoate (MNXM6989; chebi:77812), C9H15O3, charge -1, SMILES O=CCCCCCCCC(=O)[O-]

The same reaction in each source database:
- ModelSEED: 9(S)-HPOD = 9-Oxononanoic acid + (3Z)-nonenal

Names: RXN-8502.c

Source identifiers: ModelSEED rxn24963
MetaNetX MNXR177251
